Targets of ASF1
Saccharomyces cerevisiae S288C, Saccharomyces Genome Database

Regulator gene: YJL115W, nucleosome assembly factor ASF1

Activated targets (4):
- GPG1 (YGL121C), Gpg1p
- XBP1 (YIL101C), Xbp1p
- NCA3 (YJL116C), SUN family protein NCA3
- GAC1 (YOR178C), protein phosphatase regulator GAC1
